Reaction: Thromboxane B2 + Acceptor <=> 11-Dehydro-thromboxane B2 + Reduced acceptor
KEGG reaction R05060

[Equation]
Thromboxane B2 + Acceptor <=> 11-Dehydro-thromboxane B2 + Reduced acceptor

[Compounds]
Acceptor (C00028)
Reduced acceptor (C00030)
Thromboxane B2 (C05963, C20H34O6)
11-Dehydro-thromboxane B2 (C05964, C20H32O6)

[Substrate-product pairs]
Thromboxane B2 / 11-Dehydro-thromboxane B2 (RC01260)

[Pathways]
Arachidonic acid metabolism (map00590)
Metabolic pathways (map01100)
